Equation: D-cellobiose + ATP = 6-phospho-beta-D-glucosyl-(1->4)-D-glucose + ADP + H(+)
Participants:
- D-cellobiose [cellobiose]: CHEBI:17057; formula C12H22O11, charge 0; SMILES OC[C@H]1O[C@@H](O[C@H]2[C@H](O)[C@@H](O)C(O)O[C@@H]2CO)[C@H](O)[C@@H](O)[C@@H]1O
- ATP [ATP(4−)]: CHEBI:30616; formula C10H12N5O13P3, charge -4; SMILES Nc1ncnc2c1ncn2[C@@H]1O[C@H](COP(=O)([O-])OP(=O)([O-])OP(=O)([O-])[O-])[C@@H](O)[C@H]1O
- 6-phospho-beta-D-glucosyl-(1->4)-D-glucose [6-phosphonato-β-D-glucosyl-(1→4)-D-glucose(2−)]: CHEBI:58312; formula C12H21O14P, charge -2; SMILES O=P([O-])([O-])OC[C@H]1O[C@@H](O[C@H]2[C@H](O)[C@@H](O)C(O)O[C@@H]2CO)[C@H](O)[C@@H](O)[C@@H]1O
- ADP [ADP(3−)]: CHEBI:456216; formula C10H12N5O10P2, charge -3; SMILES Nc1ncnc2c1ncn2[C@@H]1O[C@H](COP(=O)([O-])OP(=O)([O-])[O-])[C@@H](O)[C@H]1O
- H(+) [hydron]: CHEBI:15378; formula H, charge 1; SMILES [H+]
Reaction SMILES (left to right): OC[C@H]1O[C@@H](O[C@H]2[C@H](O)[C@@H](O)C(O)O[C@@H]2CO)[C@H](O)[C@@H](O)[C@@H]1O.NC1=NC=NC2=C1N=CN2[C@@H]1O[C@H](COP(=O)([O-])OP(=O)([O-])OP(=O)([O-])[O-])[C@@H](O)[C@H]1O>>O=P([O-])([O-])OC[C@H]1O[C@@H](O[C@H]2[C@H](O)[C@@H](O)C(O)O[C@@H]2CO)[C@H](O)[C@@H](O)[C@@H]1O.NC1=NC=NC2=C1N=CN2[C@@H]1O[C@H](COP(=O)([O-])OP(=O)([O-])[O-])[C@@H](O)[C@H]1O.[H+]
Status: approved, chemically balanced.

Enzymes curated in Swiss-Prot (3 proteins, 3 organisms):
- Klebsiella pneumoniae: bglK (Q93LQ8; experimental; PMID:12110692)
- Listeria innocua serovar 6a (strain ATCC BAA-680 / CLIP 11262): bglK (Q926Y3; experimental; PMID:12110692)
- Listeria monocytogenes serovar 1/2a (strain ATCC BAA-679 / EGD-e): bglK (Q8Y3R9; experimental; PMID:12110692)

Literature: PMID:12110692, PMID:5030625

Enzyme classification: EC 2.7.1.85, beta-glucoside kinase
Gene Ontology function: GO:0047700 beta-glucoside kinase activity
Cross-references: MetaCyc BETA-GLUCOSIDE-KINASE-RXN; KEGG R01441
Rhea entry RHEA:21944.
